# AQP5
Organism: Homo sapiens
Protein name: Aquaporin-5

Ligands in cell-cell communication lists:
- PIP (Prolactin-inducible protein): listed by CellTalkDB, ConnectomeDB2025, LIANA consensus, NicheNet v2; inferred from the human pair; PMID 18696337